CBX2: innate immunity interactions
Curated in InnateDB. Organism: Homo sapiens.

- CBX2 interacts with BMI1 (physical association). affinity chromatography technology, PMID 19636380; affinity chromatography technology, PMID 22325352; affinity chromatography technology, PMID 21282530; coimmunoprecipitation, epithelial cell, prostate gland, PMID 24457600; affinity chromatography technology, PMID 24457600
- RNF2 interacts with CBX2 (physical association). affinity chromatography technology, PMID 22325352; affinity chromatography technology, PMID 21282530; anti bait coimmunoprecipitation, epithelial cell, prostate gland, PMID 24457600; affinity chromatography technology, PMID 24457600